Organism: Homo sapiens

Regulation collected from pathway and interaction resources:
- AR (Androgen receptor) regulates transcription of [this gene product] [HTRIdb; PMID 20610535]

Intercellular roles and location: intracellular

Target: METTL4
Identifier: Q8N3J2
Protein name: N(6)-adenine-specific methyltransferase METTL4